Reaction: NADH + H+ + dTDP-4-dehydro-beta-L-rhamnose <-> NAD+ + dTDP-L-rhamnose (SABIO-RK)

Aneurinibacillus thermoaerophilus: dTDP-4-dehydrorhamnose reductase (EC 1.1.1.133), rmlD (Q93F84). Source: Homologs of the Rml enzymes from Salmonella enterica are responsible for dTDP-beta-L-rhamnose biosynthesis in the gram-positive thermophile Aneurinibacillus thermoaerophilus DSM 10155 (PMID 12147463).
  - H+ + NADH + dTDP-4-dehydro-beta-L-rhamnose => NAD+ + dTDP-L-rhamnose; rate law Michaelis-Menten; recombinant; pH 7, 25 °C; Km(NADH) 1.2e-06 ± 1.7e-06 M, concentration(NADH) 3.6e-06 to 7.3e-05 M, kcat 1.5 ± 6.6 s^-1
Salmonella typhimurium: dTDP-4-dehydrorhamnose reductase (EC 1.1.1.133), rfbD (P26392). Source: Characterization of dTDP-4-dehydrorhamnose 3,5-epimerase and dTDP-4-dehydrorhamnose reductase, required for dTDP-L-rhamnose biosynthesis in Salmonella enterica serovar Typhimurium LT2 (PMID 10455186).
  - H+ + NADH + dTDP-4-dehydro-beta-L-rhamnose => dTDP-L-rhamnose + NAD+; rate law Michaelis-Menten; recombinant; pH 7, 25 °C; kcat 25 ± 0.8 s^-1, concentration(NADH) 1.5e-06 M, Km(NADH) 6.3e-06 ± 1.9e-06 M, concentration(unknown compound) 7.5e-09 M
  - dTDP-4-dehydro-beta-L-rhamnose + H+ + NADH => dTDP-L-rhamnose + NAD+; rate law Sequential ordered; recombinant; pH 7, 25 °C; concentration(NADH) 7e-06 to 0.00011 M, Kd(NADH) 1.2e-05 ± 5e-06 M, Km(NADH) 0.00021 ± 4e-06 M, concentration(dTDP-4-dehydro-beta-L-rhamnose) 9.1e-05 to 0.00036 M, kcat 53 ± 4 s^-1, Km(dTDP-4-dehydro-beta-L-rhamnose) 0.000106 ± 0.00018 M
  - H+ + dTDP-4-dehydro-beta-L-rhamnose + NADH => NAD+ + dTDP-L-rhamnose